Arhgap35 (MGI:MGI:1929494)
Organism: Mus musculus
Type: Gene Ontology causal activity model

Annotated activities:
- Arhgap35 has GTPase activator activity [author statement supported by traceable reference: PMID 11044403]
- Arhgap35 acts causally upstream of or within regulation of cell shape [direct assay: PMID 11044403]
- Arhgap35 acts causally upstream of or within integrin-mediated signaling pathway [author statement supported by traceable reference: PMID 11044403]
- Arhgap35 acts causally upstream of or within forebrain development (results in development of corpus callosum) [mutant phenotype: PMID 11044403]
- Arhgap35 acts causally upstream of or within neural tube closure [mutant phenotype: PMID 11044403]
- Arhgap35 acts causally upstream of or within positive regulation of neuron projection development [genetic interaction: PMID 15084284]
- Arhgap35 acts causally upstream of or within negative regulation of vascular permeability [mutant phenotype: PMID 17562701]
- Arhgap35 acts causally upstream of or within negative regulation of Rho protein signal transduction [genetic interaction: PMID 22357865]
- Arhgap35 acts causally upstream of or within negative regulation of Rho protein signal transduction (occurs in hippocampal neuron) [genetic interaction: PMID 23595732]
- Arhgap35 acts causally upstream of or within camera-type eye development (results in development of retina) [mutant phenotype: PMID 11044403]
Other statements:
- Arhgap35 (located in actin cytoskeleton (part of fibroblast)) [direct assay: PMID 11044403]
- Arhgap35 (located in cytoplasm) [direct assay: PMID 11044403]